MNXR171534: reaction in the MetaNetX namespace

Reaction: NADH + H(+) + all-trans-4-oxoretinal = all-trans-4-oxoretinol + NAD(+)
Mass and charge balanced.
Compounds:
- NADH (MNXM10; chebi:57945), C21H27N7O14P2, charge -2, SMILES NC(=O)C1=CN([C@@H]2O[C@H](COP(=O)([O-])OP(=O)([O-])OC[C@H]3O[C@@H](N4C=NC5=C4N=CN=C5N)[C@H](O)[C@@H]3O)[C@@H](O)[C@H]2O)C=CC1
- H(+) (MNXM1; mnx:PROTON), H, charge 1, SMILES [H+]
- all-trans-4-oxoretinal (MNXM745787; chebi:139347), C20H26O2, charge 0, SMILES CC1=C(/C=C/C(C)=C/C=C/C(C)=C/C=O)C(C)(C)CCC1=O
- all-trans-4-oxoretinol (MNXM735096; chebi:44597), C20H28O2, charge 0, SMILES CC1=C(/C=C/C(C)=C/C=C/C(C)=C/CO)C(C)(C)CCC1=O
- NAD(+) (MNXM8; chebi:57540), C21H26N7O14P2, charge -1, SMILES NC(=O)C1=CC=C[N+]([C@@H]2O[C@H](COP(=O)([O-])OP(=O)([O-])OC[C@H]3O[C@@H](N4C=NC5=C4N=CN=C5N)[C@H](O)[C@@H]3O)[C@@H](O)[C@H]2O)=C1

The same reaction in each source database:
- Rhea 60632: all-trans-4-oxoretinol + NAD(+) = all-trans-4-oxoretinal + NADH + H(+)
